sumo3a (ZFIN:ZDB-GENE-040426-2133)
GO-CAM causal activity model. Organism: Danio rerio.

Annotated activities:
- sumo3a acts causally upstream of or within chordate embryonic development [PMID 19704416]
- sumo3a acts causally upstream of or within definitive hemopoiesis [PMID 25757417]